Kinetic measurements of one enzymatic reaction
Clostridium acetobutylicum: butyrate---acetoacetate CoA-transferase (EC 2.8.3.9), ctfA (P33752), ctfB (P23673), ctfB (P23673). Source: Coenzyme A transferase from Clostridium acetobutylicum ATCC 824 and its role in the uptake of acids (PMID 2719476).
  forward direction; rate law Ping Pong Bi Bi; pH 7.5, 30 °C; concentration(Acetoacetyl-CoA) 2.8e-06 to 2.5e-05 M, concentration(unknown compound) 8.334e-07 katal l^-1, concentration(Acetate) 0.06 to 0.3 M, Km(Acetate) 1.2 M, Km(Acetoacetyl-CoA) 2.1e-05 M
Clostridium sp.: butyrate---acetoacetate CoA-transferase (EC 2.8.3.9). Source: Butyryl-CoA:Acetoacetate CoA-transferase from a Lysine-fermenting Clostridium (PMID 624727).
  forward direction; cofactor Mg2+; rate law Ping Pong; pH 8.1, 25 °C; concentration(unknown compound) 1.2e-05 to 0.00024 mg/ml, Km(Acetate) 0.024 M, concentration(Acetoacetyl-CoA) 5e-05 M, concentration(Acetate) 0 to 0.01 M, concentration(Mg2+) 0.02 M
  reverse direction; rate law Ping Pong; pH 7, 25 °C; concentration(Acetyl-CoA) 0 to 0.0001 M, Vmax 0.000155 katal g^-1, concentration(Acetoacetate) 0.001 M, Km(Acetyl-CoA) 0.000135 M
Escherichia coli: acetate CoA-transferase (EC 2.8.3.8). Source: S-(3-Oxobutyl)coenzyme A. Interactions with acetoacetyl coenzyme A utilizing enzymes (PMID 6120940).
  forward direction; inhibited by S-(3-Oxobutyl)-CoA; rate law Competitive inhibition; pH 8.2, 30 °C; concentration(Acetoacetyl-CoA) 1.5e-05 to 7e-05 M, concentration(unknown compound) 0.00016 mg/ml, concentration(S-(3-Oxobutyl)-CoA) 0 to 0.0004 M, concentration(Acetate) 0.025 M, Ki(S-(3-Oxobutyl)-CoA) 2e-05 M, Km(Acetoacetyl-CoA) 7e-06 M

Reaction: Acetate + Acetoacetyl-CoA <-> Acetyl-CoA + Acetoacetate (SABIO-RK)
Pathways: Butanoate metabolism; Metabolic pathways; Propanoate metabolism
KEGG Reaction: R01359
MetaNetX Reaction: MNXR95193
Rhea Reaction: 27807
MetaCyc Reaction: ACETOACETYL-COA-TRANSFER-RXN